Organism: Bifidobacterium adolescentis ATCC 15703
Source: RegPrecise 3
Regulator type: Transcription factor
Size: 14 genes in 13 operons
Method: comparative genomics reconstruction; positions are relative to the first gene's start codon

Regulated operons:
- pgi. Site: TTGCATACGATTTCAG at -164 (score 4.9). Genes: pgi (BAD_0231): Glucose-6-phosphate isomerase (EC 5.3.1.9).
- malF-malG. Site: TTACAAACGTTTTCAT at -210 (score 5.1). Genes: malF (BAD_1564): Maltose/maltodextrin ABC transporter, permease protein 1; malG (BAD_1563): Maltose/maltodextrin ABC transporter, permease protein 2.
- ppgK. Site: GTGCAATCGTTCTCAC at -116 (score 4.3). Genes: ppgK (BAD_0957): Polyphosphate glucokinase (EC 2.7.1.63).
- pgm. Site: CTGCGAACGTTTTCAG at -287 (score 4.9). Genes: pgm (BAD_0365): Phosphoglucomutase (EC 5.4.2.2).
- malE. Sites: TCGCAAACGCTTGCAT at -156 (score 4.4); TTGCCTACGTTTGCAA at -56 (score 5.4). Genes: malE (BAD_1566): Maltose/maltodextrin ABC transporter, substrate binding protein.
- malQ. Site: TTGAAAACGATATCAT at -124 (score 4.7). Genes: malQ (BAD_1560): 4-alpha-glucanotransferase (amylomaltase) (EC 2.4.1.25).
- malR1. Site: ATGAAAACGTTTGTAA at -107 (score 5.1). Genes: malR1 (BAD_1565): Transcriptional regulator of maltose/maltodextrin utilization, LacI family.
- aglA. Site: TTGGCAACGTATGCAA at -190 (score 4.8). Genes: aglA (BAD_1561): Alpha-glucosidase (EC 3.2.1.20).
- pulA. Site: TTGCAAAGCTTTGCAG at -166 (score 4.2). Genes: pulA (BAD_1559): Pullulanase (EC 3.2.1.41).
- glgP. Sites: TTGCAAACGAATGCCG at -176 (score 4.3); ATGAGAACGTATGCAT at -108 (score 4.8). Genes: glgP (BAD_0030): Glycogen phosphorylase (EC 2.4.1.1).
- aapA. Site: TTGCAATCGTTTGCTG at -317 (score 4.8). Genes: aapA (BAD_0708): Alpha-amylase EC 3.2.1.1 / Pullulanase (EC 3.2.1.41).
- malR3. Site: TTGACAACGTTCGCAA at -117 (score 5.1). Genes: malR3 (BAD_1556): Transcriptional regulator of maltose/maltodextrin utilization, LacI family.
- malQ1. Site: TTGCATACGTTGTCAT at -60 (score 5.1). Genes: malQ1 (BAD_0308): 4-alpha-glucanotransferase (amylomaltase) (EC 2.4.1.25).

Regulon: MalR1/MalR2/MalR3 regulon
Biological process: Maltose utilization; Maltodextrin utilization
Effector: Maltose
Regulator family: LacI
Regulator locus tag: BAD_1556, BAD_1565
Regulog: MalR1/MalR2/MalR3 - Bifidobacteriaceae
